Pathway figure: Enzyme replacement therapy for succinic semialdehyde dehydrogenase deficiency (SSADHD): relevance in GABA plasticity
Paper: Enzyme replacement therapy for succinic semialdehyde dehydrogenase deficiency (SSADHD): relevance in GABA plasticity. Henry Hing Cheong Lee, et al. J Child Neurol. :883073821993000-883073821993000. PMC8382780, F1
Text mining of the figure suggests these Homo sapiens genes: GAD1, GAD2, ABAT, CALR, TRIM21, ALDH5A1

Caption: γ-aminobutyric acid (GABA) metabolic pathway. Cytosolic glutamate is converted by glutamic acid decarboxylase (GAD) to form GABA, which is subsequently translocated into the mitochondria, where GABA is reversibly converted by GABA transaminase (GABA-T) to succinic semialdehyde (SSA). SSA is converted either by SSA reductase (SSAR) to γ-hydroxybutyric acid (GHB), or by SSA dehydrogenase (SSADH) to succinate, which then enters the Krebs cycle. In the absence of SSADH (i.e., SSADH deficiency), GABA and GHB are accumulated to pathologic levels.
